Relations of Homo sapiens ARSD in HumanCyc, through Pathway Commons
Pathway Commons derived these pairs by rule from the database's reactions. Any PMIDs belong to those reactions, and may not test the pair.

ARSD catalyses a step that follows the step catalysed by SULT1A2 [PMID 447677]; SULT2A1 [PMID 10854859, 11377982]; SULT2B1 [PMID 9799594, 16855051].
ARSD catalyses a step that precedes the step catalysed by HSD3B1 [PMID 2770297]; HSD3B2 [PMID 2770297]; PAPSS1 [PMID 9668121]; PAPSS2 [PMID 9668121]; SULT1A2 [PMID 447677]; SULT2A1 [PMID 10854859, 11377982]; SULT2B1 [PMID 9799594, 16855051].
ARSD controls consumption of aryl sulfate; dehydroepiandrosterone sulfate(1-).
ARSD controls production of dehydroepiandrosterone; phenols; sulfate.